Level of organisation: Cellular
Organ: ovary sex cord
Component: process meiosis I (GO:0007127), object oocyte (CL:0000023), action disrupted
Upstream events: Decreased, all-trans retinoic acid (atRA) concentration; Decreased, Retinoic Acid Receptor Activation
Downstream events: Decreased, size of the ovarian reserve
Taxa (evidence): mouse (high), human (high), rat (high)
Life stages: Foetal (high), Development (high)
Sex: Female (high)

Name: Disrupted, initiation of meiosis of oogonia in the ovary
Key event 1882, AOP-Wiki

Part of:
- Decreased ALDH1A (RALDH) activity leading to decreased fertility via disrupted meiotic initiation of fetal oogonia (AOP 398, as key event)

How it works:
Oocyte meiosis
Oogonia, the female germ cells, are the precursors for the female oocytes. Primary oocytes are formed in the ovaries during fetal development when oogonia enter into prophase I of meiosis; meiotic entry initiates at around embryonic (E) day 13.5 in mice, E15.5 in rats, and gestational week 10-12 in humans. The entry into meiosis is driven by expression of the key genes Stra8, Meiosin and Rec8 and is followed by expression of meiotic proteins including SYCP3 and γH2AX (Baltus et al, 2006; Bowles et al, 2006; Ishiguro et al, 2020; Kojima et al, 2019; Koubova et al, 2014; Spiller et al, 2017). The crucial role for Stra8 in meiotic entry is conserved from mice to humans (Childs et al, 2011).
Disrupted meiotic entry as Key Event
The initiation of meiosis during fetal life is critical for maintenance of the oocytes throughout development and, eventually, for establishing the oocyte pool, or ‘oocyte reserve’ at birth. Without timely fetal entry into meiosis, the oogonia are depleted, as evidenced in Stra8-null mice (Baltus et al, 2006). The Stra8-null female mice are infertile and display abnormally small ovaries that are devoid of oocytes. For Stra8 to be expressed and, therefore, for meiosis to initiate, the oogonia require direct stimulation by atRA as evidenced in mice (Bowles et al, 2016; Bowles et al, 2006; Feng et al, 2021; Koubova et al, 2006; Spiller et al, 2017; Teletin et al, 2017), and humans (Childs et al, 2011; Le Bouffant et al, 2010).

How it is measured or detected:
There are no OECD-validated assays for measuring meiotic inhibition.
The expression of meiotic factors, such as STRA8, SYCP3, γH2AX, can be assessed at mRNA and/or protein levels and levels measured using primers/probes and antibodies that are commercially available.
Indirect measurements in animal models can be performed using the Stra8 promoter element driving expression of reporter protein GFP (Feng et al, 2021). This reporter assay can detect the presence (GFP) or absence (GFP negative) of Stra8 promoter activation in a semi-quantitative manner.

Taxonomic applicability:
Fetal oocytes need to enter meiosis prophase I to maintain the oocyte population and establish the oocyte pool. This process in conserved between mice, rats and humans.

References:
Baltus AE, Menke DB, Hu YC, Goodheart ML, Carpenter AE, de Rooij DG, Page DC (2006) In germ cells of mouse embryonic ovaries, the decision to enter meiosis precedes premeiotic DNA replication. Nat Genet 38: 1430-1434
Bowles J, Feng CW, Miles K, Ineson J, Spiller C, Koopman P (2016) ALDH1A1 provides a source of meiosis-inducing retinoic acid in mouse fetal ovaries. Nat Commun 7: 10845
Bowles J, Knight D, Smith C, Wilhelm D, Richman J, Mamiya S, Yashiro K, Chawengsaksophak K, Wilson MJ, Rossant J, Hamada H, Koopman P (2006) Retinoid signaling determines germ cell fate in mice. Science 312: 596-600
Brieno-Enriquez MA, Reig-Viader R, Cabero L, Toran N, Martinez F, Roig I, Garcia Caldes M (2012) Gene expression is altered after bisphenol A exposure in human fetal oocytes in vitro. Mol Hum Reprod 18: 171-183
Childs AJ, Cowan G, Kinnell HL, Anderson RA, Saunders PT (2011) Retinoic Acid signalling and the control of meiotic entry in the human fetal gonad. PLoS One 6: e20249
Dean A, van den Driesche S, Wang Y, McKinnell C, Macpherson S, Eddie SL, Kinnell H, Hurtado-Gonzalez P, Chambers TJ, Stevenson K, Wolfinger E, Hrabalkova L, Calarrao A, Bayne RA, Hagen CP, Mitchell RT, Anderson RA, Sharpe RM (2016) Analgesic exposure in pregnant rats affects fetal germ cell development with inter-generational reproductive consequences. Sci Rep 6: 19789
Feng CW, Burnet G, Spiller CM, Cheung FKM, Chawengsaksophak K, Koopman P, Bowles J (2021) Identification of regulatory elements required for Stra8 expression in fetal ovarian germ cells of the mouse. Development 148
Holm JB, Mazaud-Guittot S, Danneskiold-Samsoe NB, Chalmey C, Jensen B, Norregard MM, Hansen CH, Styrishave B, Svingen T, Vinggaard AM, Koch HM, Bowles J, Koopman P, Jegou B, Kristiansen K, Kristensen DM (2016) Intrauterine Exposure to Paracetamol and Aniline Impairs Female Reproductive Development by Reducing Follicle Reserves and Fertility. Toxicol Sci 150: 178-189
Ishiguro KI, Matsuura K, Tani N, Takeda N, Usuki S, Yamane M, Sugimoto M, Fujimura S, Hosokawa M, Chuma S, Ko MSH, Araki K, Niwa H (2020) MEIOSIN Directs the Switch from Mitosis to Meiosis in Mammalian Germ Cells. Dev Cell 52: 429-445 e410
Kojima ML, de Rooij DG, Page DC (2019) Amplification of a broad transcriptional program by a common factor triggers the meiotic cell cycle in mice. Elife 8
Koubova J, Hu YC, Bhattacharyya T, Soh YQ, Gill ME, Goodheart ML, Hogarth CA, Griswold MD, Page DC (2014) Retinoic acid activates two pathways required for meiosis in mice. PLoS Genet 10: e1004541
Koubova J, Menke DB, Zhou Q, Capel B, Griswold MD, Page DC (2006) Retinoic acid regulates sex-specific timing of meiotic initiation in mice. Proc Natl Acad Sci U S A 103: 2474-2479
Lawson C, Gieske M, Murdoch B, Ye P, Li Y, Hassold T, Hunt PA (2011) Gene expression in the fetal mouse ovary is altered by exposure to low doses of bisphenol A. Biol Reprod 84: 79-86
Le Bouffant R, Guerquin MJ, Duquenne C, Frydman N, Coffigny H, Rouiller-Fabre V, Frydman R, Habert R, Livera G (2010) Meiosis initiation in the human ovary requires intrinsic retinoic acid synthesis. Hum Reprod 25: 2579-2590
Liu JC, Lai FN, Li L, Sun XF, Cheng SF, Ge W, Wang YF, Li L, Zhang XF, De Felici M, Dyce PW, Shen W (2017) Di (2-ethylhexyl) phthalate exposure impairs meiotic progression and DNA damage repair in fetal mouse oocytes in vitro. Cell Death Dis 8: e2966
Spiller C, Koopman P, Bowles J (2017) Sex Determination in the Mammalian Germline. Annu Rev Genet 51: 265-285
Teletin M, Vernet N, Ghyselinck NB, Mark M (2017) Roles of Retinoic Acid in Germ Cell Differentiation. Curr Top Dev Biol 125: 191-225
Zhang HQ, Zhang XF, Zhang LJ, Chao HH, Pan B, Feng YM, Li L, Sun XF, Shen W (2012) Fetal exposure to bisphenol A affects the primordial follicle formation by inhibiting the meiotic progression of oocytes. Mol Biol Rep 39: 5651-5657
Zhang XF, Zhang T, Han Z, Liu JC, Liu YP, Ma JY, Li L, Shen W (2015) Transgenerational inheritance of ovarian development deficiency induced by maternal diethylhexyl phthalate exposure. Reprod Fertil Dev 27: 1213-1221